A KEGG ortholog group

[Pathways]
* Flagellar assembly (map02040)

[Functional classification]
* KEGG Orthology (KO) > Brite Hierarchies > Protein families: signaling and cellular processes > Bacterial motility proteins
* Bacterial motility proteins > Flagellar system > Flagellar assembly proteins > H and T rings

This ortholog is outer membrane protein FlgP.
KEGG ortholog K09860
Symbol: flgP

[Cross-references]
* COG: COG3018

[References]
* Sommerlad SM and Hendrixson DR. Analysis of the roles of FlgP and FlgQ in flagellar motility of Campylobacter jejuni. J Bacteriol 189:179-86 (2007) PMID:17041040
* Martinez RM et al. Characterization of two outer membrane proteins, FlgO and FlgP, that influence vibrio cholerae motility. J Bacteriol 191:5669-79 (2009) PMID:19592588
